thebaine + 2-oxoglutarate + O2 = 6-O-demethylthebaine + formaldehyde + succinate + CO2 + H(+)
Rhea reaction RHEA:76115

Left side:
- thebaine [thebaine(1+)]: CHEBI:59953; formula C19H22NO3, charge 1; SMILES COC1=CC=C2[C@H]3Cc4ccc(OC)c5c4[C@@]2(CC[NH+]3C)[C@H]1O5
- 2-oxoglutarate [2-oxoglutarate(2−)]: CHEBI:16810; formula C5H4O5, charge -2; SMILES O=C([O-])CCC(=O)C(=O)[O-]
- O2 [dioxygen]: CHEBI:15379; formula O2, charge 0; SMILES O=O
Right side:
- 6-O-demethylthebaine [6-O-demethylthebaine zwitterion]: CHEBI:194545; formula C18H19NO3, charge 0; SMILES COc1ccc2c3c1O[C@H]1C([O-])=CC=C4[C@@H](C2)[NH+](C)CC[C@]431
- formaldehyde: CHEBI:16842; formula CH2O, charge 0; SMILES C=O
- succinate [succinate(2−)]: CHEBI:30031; formula C4H4O4, charge -2; SMILES O=C([O-])CCC(=O)[O-]
- CO2 [carbon dioxide]: CHEBI:16526; formula CO2, charge 0; SMILES O=C=O
- H(+) [hydron]: CHEBI:15378; formula H, charge 1; SMILES [H+]
Reaction SMILES (left to right): COC1=C2O[C@H]3/C(OC)=C\C=C4\[C@H]5CC(=C\2[C@]43CC[NH+]5C)\C=C\1.O=C([O-])CCC(=O)C(=O)[O-].O=O>>COC1=C2O[C@H]3/C([O-])=C\C=C4\[C@H]5CC(=C\2[C@]43CC[NH+]5C)\C=C\1.[H]C([H])=O.O=C([O-])CCC(=O)[O-].O=C=O.[H+]
Status: approved, chemically balanced.

Enzymes curated in Swiss-Prot (1 proteins, 1 organisms):
- Papaver somniferum (Opium poppy): T6ODM, Thebaine 6-O-demethylase (D4N500; experimental; PMID:23928311)

Literature: PMID:23928311
